Kdo8N transfer to lipid IVA

Organisms with evidence: Shewanella oneidensis MR-1
Source: MetaCyc

Reaction steps:
1. CMP-8-amino-3,8-dideoxy-α-D-manno-octulosonate + lipid IVA (E. coli) => α-Kdo8N-(2→6)-lipid IVA + CMP + H+ (EC 2.4.99.-; RXN-16749)
   enzyme: 8-amino-3,8-dideoxy-D-manno-octulosonate transferase, gene not recorded
   enzyme: 8-amino-3,8-dideoxy-D-manno-octulosonate transferase [Shewanella oneidensis], encoded by kdtA
2. α-Kdo8N-(2→6)-lipid IVA + ATP => 4-O-phospho-α-Kdo8N-(2→6)-lipid IVA + ADP + H+ (EC 2.7.1.166; RXN-16750)
   enzyme: 8-amino-3,8-dideoxy-D-manno-octulosonate kinase [Shewanella oneidensis], encoded by kdkA (Q8E8I7)

Genes (2): kdtA, kdkA

Identifier: PWY-7676
Pathway class: Kdo Transfer to Lipid IVA
Linked pathways: lipid IVA (E. coli) -> lipid IVA biosynthesis (E. coli); lipid A disaccharide (E. coli) -> lipid IVA biosynthesis (E. coli)
Expected taxonomic range: Shewanellaceae
